Possible Homo sapiens genes, matched automatically to the figure's text: HOMER2, PIK3CA, FGF14, IL1A, AKT3, MAPK11, RAC2, RASGRF1, RPS6KA2, TRAF6, HRAS, PLA2G4B, ADCY5, GNAI3, SETD7, FOXO1, PRKACG, CDC42, GABARAPL2, GNAO1, CRK, GRIN2B, GRM6, PRKACB

Caption: This sub-network focuses on the module characterized by a series Serine/Threonine kinases involved in the MAPK-JNK signaling pathway. Among them, MAPK8 is the one having the highest outgoing connectivity of the entire network, and the most perturber incoming interaction carried by PRKACG, another FTD-network hub. Other deeply perturbed interactions include MAPK8-TNF, MAPK8-CRK. JUN is a large sink within this module and the non-canonical WNT pathway (ncWNT) one. Nodes and edges are labelled according to the conventions followed in .
Paper: A novel network analysis approach reveals DNA damage, oxidative stress and calcium/cAMP homeostasis-associated biomarkers in frontotemporal dementia. Fernando Palluzzi, et al. PLoS One. 2017;12(10):e0185797. PMC5636111, Fig 5
Pathway figure: Novel network analysis approach reveals DNA damage, oxidative stress and calcium/cAMP homeostasis-associated biomarkers in frontotemporal dementia
